Organism: Escherichia coli K-12 MG1655
Location: Periplasm
General function: Energy production and conversion
Specific function: Small subunit of the periplasmic nitrate reductase (NAP). Only expressed at high levels during aerobic growth. NapAB complex receives electrons from the membrane-anchored tetraheme napC protein, thus allowing electron flow between membrane and periplasm. Essential function for nitrate assimilation and may have a role in anaerobic metabolism

Reactions:
Nitrite + Acceptor + Water <=> Nitrate + Reduced acceptor
Nitrate + cytochrome c nitrite reductase <=> Nitrite + cytochrome c nitrite reductase + Water
Selenate + 2 Hydrogen ion + 2 Electron => Selenite + Water
Nitrate + 2 Hydrogen ion + a menaquinol => Nitrite + Water + a menaquinone
2 Hydrogen ion + Menaquinol 8 + Nitrate => Water + Menaquinone 8 + Nitrite + 2 Hydrogen ion
Menaquinol 8 + Nitrate => Menaquinone 8 + Water + Nitrite

Metabolites:
Hydrogen ion; Menaquinol 8; Nitrate; Nitrite; Selenate; Selenite; Ubiquinol-8; Ubiquinone-8; Water

References:
PMID 9278503, PMID 16738553, PMID 8039676, PMID 10234835

Protein: Diheme cytochrome c napB (napB, b2203, UniProt P0ABL3)